MNXR118362: grixazone B synthase

Reaction: NADH (MNXM10) + grixazone B (MNXM114678) + 2 H(+) (MNXM1) = grixazone A (MNXM114513) + NAD(+) (MNXM8) + H2O (WATER)
Mass and charge balanced.
Compounds:
- NADH (MNXM10; chebi:57945), C21H27N7O14P2, charge -2, SMILES NC(=O)C1=CN([C@@H]2O[C@H](COP(=O)([O-])OP(=O)([O-])OC[C@H]3O[C@@H](N4C=NC5=C4N=CN=C5N)[C@H](O)[C@@H]3O)[C@@H](O)[C@H]2O)C=CC1
- grixazone B (MNXM114678; chebi:73483), C18H13N3O7S, charge -2, SMILES CC(=O)N[C@@H](CSC1=C(N)C(=O)C=C2OC3=C(C=C(C(=O)[O-])C=C3)N=C21)C(=O)[O-]
- H(+) (MNXM1; mnx:PROTON), H, charge 1, SMILES [H+]
- grixazone A (MNXM114513; chebi:73482), C18H14N3O6S, charge -1, SMILES CC(=O)N[C@@H](CSC1=C(N)C(=O)C=C2OC3=C(C=C(C=O)C=C3)N=C21)C(=O)[O-]
- NAD(+) (MNXM8; chebi:57540), C21H26N7O14P2, charge -1, SMILES NC(=O)C1=CC=C[N+]([C@@H]2O[C@H](COP(=O)([O-])OP(=O)([O-])OC[C@H]3O[C@@H](N4C=NC5=C4N=CN=C5N)[C@H](O)[C@@H]3O)[C@@H](O)[C@H]2O)=C1
- H2O (WATER; mnx:WATER), H2O, charge 0, SMILES [H]O[H]

The same reaction in each source database:
- MetaCyc RXN-13869 (grixazone B synthase): grixazone A + NAD+ + H2O => grixazone B + NADH + 2 H+
- ModelSEED rxn42185 (grixazone B synthase): H2O + NAD + 1-[[2-(acetylamino)-2-carboxyethyl]thio]-2-amino-3-oxo-8-formyl-3H-phenoxiazine = NADH + 2 H+ + Grixazone B
